ATP5F1A (ATP synthase, H+ transporting, mitochondrial F1 complex, alpha subunit 1, cardiac muscle)
Signalling relations curated in SPIKE. Organism: Homo sapiens.

- Member of: ATPase CF(1) (complex)
- Interacts with: RELA (Y2H) [PMID 14743216, 17145710]; ACTB (Y2H) [PMID 17145710]; YWHAB [PMID 15324660]; YWHAZ [PMID 15161933]; YWHAG [PMID 15324660]; ATPAF2 (Y2H) [PMID 17145710]; TNFRSF1B (Y2H) [PMID 14743216, 17145710]; MAP3K3 (Y2H) [PMID 14743216, 17145710]; TNFRSF1A (Y2H) [PMID 14743216, 17145710]; TBK1 (Y2H) [PMID 14743216, 17145710]; MAP3K14 (Y2H) [PMID 14743216, 17145710]; GRB2 (Y2H) [PMID 17145710]